# The Na+- or H+-Pumping Formyl Methanofuran Dehydrogenase (FMF-DH) Family (TC 3.D.8)

Transporter Classification Database family. Class 3: Primary Active Transporters; subclass 3.D: Oxidoreduction-driven transporters. Superfamily: Iron-Sulfur Protein (ISP) Superfamily.

FMF-DH in Methanosarcina barkeri couples Na+ transport to the reversible CO2 reduction-dependent formylation of the archaeal cofactor, methanofuran (MF). This enzyme thus initiates methanogenesis during growth in H2 and CO2, but it is also required for methanol and methylamine utilization, in which case formyl methanofuran is oxidized to CO2 and methanofuran. During CO2 reduction to CH4, a *µ (Na+) is established when the Na+/H+ antiporter is inhibited. Formaldehyde reduction to CH4 is coupled to the extrusion of 4Na+, catalyzed by the H4MPT:HS-CoM methyl transferase (TC# 10.1). However, about 2Na+ are consumed during CO2 reduction. Consequently a net ~2Na+ are pumped per CH4 reduced. By contrast, the Methanosarcina mazei Göl FMF-DH may couple formyl MF oxidation to H+ rather than Na+ extrusion.

The M. barkeri FMF DH catalyzes extrusion of ~2Na+ per mole of formaldehyde oxidized to CO2 + 2H2, and consequently, a membrane potential of ~100mV (inside negative) builds up. This potential can be used for ATP synthesis via a Na+/H+ antiporter and a H+-translocating ATP synthase. The functions of the individual subunits in the multisubunit formyl MF dehydrogenase are not well characterized, but several are homologous to the subunits of other dehydrogenases.

The overall reaction thought to be catalyzed by FMF DH is:

formyl-MF + 2Na+ or 2H+ (in) CO2 + MF + H2 + 2Na+ or 2H+ (out)